MNXR135088: reaction in the MetaNetX namespace

Reaction: L-histidine (MNXM1107769) + Activated methyl group (MNXM730259) = hercynine (MNXM2541)
Not balanced or not checked.
Compounds:
- L-histidine (MNXM1107769; chebi:57595), C6H9N3O2, charge 0, SMILES [NH3+][C@@H](CC1=CNC=N1)C(=O)[O-]
- Activated methyl group (MNXM730259; seedM:cpd13342)
- hercynine (MNXM2541; chebi:15781), C9H15N3O2, charge 0, SMILES C[N+](C)(C)[C@@H](CC1=CNC=N1)C(=O)[O-]

The same reaction in each source database:
- ModelSEED rxn05935: L-Histidine + Activated methyl group = Hercynine
